Automatic matches of the figure's words to Homo sapiens gene names (unchecked): APC, TLR4, TLR2

Caption: The immune mechanisms of BCG and helminths protect against allergic asthma (A) The protective effect of neonatal BCG is mediated through two pathways: the first pathway (left) is induction of Th1 cells polarization by IL-12 secreting macrophages, the resultant IFN-γ inhibits Th2 response with subsequent suppression of asthma. Another pathway (right) is the upregulation of Tregs polarization through interaction with TLR2, TLR4 and PD-1 expressed on DCs, the resultant IL-10 and TGF-β reduce TH2 response and suppress asthma. (B) The protective effect of chronic helminth infection is mediated through 2 pathways: the first pathway (left) is the induction of T and Bregs differentiation by IL-10 secreting antigen presenting cells (APCs). Then, Th2 response is inhabited by IL-10 and TGF-β or the direct contact between Tregs and Th2 cells, which leads to suppressing asthma. The second pathway (right) is the saturation hypothesis in which helminth infections induce polyclonal IgE (blue) that binds to and saturate high affinity FcϵR on mast cells, preventing binding of allergen-specific IgE (red) and subsequent blocking of mast cell degranulation.
Paper: Mycobacterium-Induced Th1, Helminths-Induced Th2 Cells and the Potential Vaccine Candidates for Allergic Asthma: Imitation of Natural Infection. Mohamed Hamed Abdelaziz, et al. Front Immunol. 2021;12:696734. PMC8369065, F1
Pathway figure: Mycobacterium-Induced Th1, Helminths-Induced Th2 Cells and the Potential Vaccine Candidates for Allergic Asthma: Imitation of Natural Infection
